MNXR196797: reaction in the MetaNetX namespace

Reaction: D-glucose + ternatin C3 = ternatin C5 + 1-O-[(E)-4-coumaroyl]-beta-D-glucose
Mass and charge balanced.
EC numbers: 2.3.1

The same reaction in each source database:
- MetaCyc RXN-14496: ternatin C5 + 1-O-(4-coumaroyl)-beta-D-glucose => ternatin C3 + D-glucopyranose
